Reaction: NADP+ + Morphine <-> H+ + NADPH + Morphinone (SABIO-RK)
Pathways: Biosynthesis of secondary metabolites; Isoquinoline alkaloid biosynthesis; Metabolic pathways
KEGG Reaction: R03592
MetaNetX Reaction: MNXR148252
Rhea Reaction: 14321

Cavia porcellus: morphine 6-dehydrogenase (EC 1.1.1.218). Source: Purification and characterization of guinea pig liver morphine 6-dehydrogenase (PMID 2580834).
  NADP+ + Morphine => Morphinone + NADPH + H+; tissue liver; rate law Michaelis-Menten; pH 9.1, 25 °C; concentration(Morphine) 0 to 0.001 M, Vmax 2.667e-05 katal g^-1, Km(Morphine) 0.00049 M, Vmax/Km(Morphine) 0.05383 katal M^-1 g^-1, concentration(NADP+) 0.001 M
  Morphine + NADP+ => H+ + Morphinone + NADPH; tissue liver; inhibited by Phenylarsine oxide; rate law Competitive inhibition; pH 9.1, 25 °C; concentration(Morphine) 0.001 M, Ki(Phenylarsine oxide) 3.2e-05 M, concentration(NADP+) 0 to 0.001 M, concentration(Phenylarsine oxide) 0 to 5e-05 M, Vmax 2.667e-05 katal g^-1, Km(NADP+) 0.00032 M
  Morphine + NADP+ => Morphinone + H+ + NADPH; tissue liver; rate law Michaelis-Menten; pH 9.1, 25 °C; Km(NADP+) 0.00032 M, concentration(Morphine) 0.001 M, Vmax 2.667e-05 katal g^-1
  Morphine + NADP+ => H+ + Morphinone + NADPH; tissue liver; rate law Michaelis-Menten; pH 9.1, 25 °C; Vmax 2.667e-05 katal g^-1, Km(NADP+) 0.0005 M, concentration(Morphine) 0.001 M
  NADP+ + Morphine => NADPH + H+ + Morphinone; tissue liver; rate law Michaelis-Menten; pH 9.1, 25 °C; Km(NADP+) 0.00125 M, concentration(Morphine) 0.001 M, Vmax 2.667e-05 katal g^-1
  NADP+ + Morphine => Morphinone + NADPH + H+; tissue liver; inhibited by Cadmium chloride; rate law Competitive inhibition; pH 9.1, 25 °C; concentration(Cadmium chloride) 0 to 1e-05 M, Km(NADP+) 0.00032 M, concentration(NADP+) 0 to 0.001 M, Vmax 2.667e-05 katal g^-1, Ki(Cadmium chloride) 1.3e-05 M, concentration(Morphine) 0.001 M